Candidate Homo sapiens genes, from OCR of the figure and alias matching: SS18, SYT1, VTI1B, SNAP23, MUC5AC, ANO1, KCNN4

Caption: A Calcium-triggered vesicle-fusion pathway in hyper-secreting airway goblet cells. Hyperosmotic/shear stress evokes Ca2⁺ influx ([Ca2⁺]i↑); Ca2⁺-calmodulin enables V-SNARE–t-SNARE (Syntaxin-SNAP-23)–Munc18 complex assembly, catalyzing mucin granule fusion with the plasma membrane and MUC5AC discharge. B Ion-water transport coupling during mucus hydration and swelling. Sustained Ca2⁺ signals gate TMEM16A (Cl⁻ channel) and KCa3.1 (K⁺ channel); Cl⁻ efflux establishes an osmotic gradient, while aquaporins (AQP) drive water influx, converting condensed MUC5AC into a hydrated, expanded mucus gel
Paper: Mechanically induced dysregulation of calcium homeostasis: a molecular linchpin in asthmatic pathogenesis. Sihao Zhu, et al. Eur J Med Res. 2026;31(NA). PMC12837000, F2
Pathway figure: Calcium-triggered vesicle-fusion pathway in hyper-secreting airway goblet cells
